Organism: Blochmanniella pennsylvanica (strain BPEN)

Sub-pathway: chorismate from D-erythrose 4-phosphate and phosphoenolpyruvate
Step 2 of 7: 3-dehydroquinate synthase, gene aroB (BPEN_591), UniProt Q492A5, EC 4.2.3.4
  7-phospho-2-dehydro-3-deoxy-D-arabino-heptonate = 3-dehydroquinate + phosphate [RHEA:21968]
  Cofactors: Co(2+), Zn(2+), NAD(+)
  Location: Cytoplasm
  Evidence for the pathway: by sequence model
Step 3 of 7: 3-dehydroquinate dehydratase, gene aroQ (BPEN_301), UniProt Q493B0, EC 4.2.1.10
  3-dehydroquinate = 3-dehydroshikimate + H2O [RHEA:21096]
  Evidence for the pathway: by sequence model
Step 4 of 7: Shikimate dehydrogenase (NADP(+)), gene aroE (BPEN_228), UniProt Q493H9, EC 1.1.1.25
  shikimate + NADP(+) = 3-dehydroshikimate + NADPH + H(+) [RHEA:17737]
  Function: Involved in the biosynthesis of the chorismate, which leads to the biosynthesis of aromatic amino acids. Catalyzes the reversible NADPH linked reduction of 3-dehydroshikimate (DHSA) to yield shikimate (SA).
  Evidence for the pathway: by sequence model
Step 5 of 7: Shikimate kinase, gene aroK (BPEN_592), UniProt Q492A4, EC 2.7.1.71
  shikimate + ATP = 3-phosphoshikimate + ADP + H(+) [RHEA:13121]
  Cofactors: Mg(2+)
  Location: Cytoplasm
  Function: Catalyzes the specific phosphorylation of the 3-hydroxyl group of shikimic acid using ATP as a cosubstrate.
  Evidence for the pathway: by sequence model
Step 6 of 7: 3-phosphoshikimate 1-carboxyvinyltransferase, gene aroA (BPEN_393), UniProt Q492S6, EC 2.5.1.19
  3-phosphoshikimate + phosphoenolpyruvate => 5-O-(1-carboxyvinyl)-3-phosphoshikimate + phosphate [RHEA:21256]
  Location: Cytoplasm
  Evidence for the pathway: by sequence model
Step 7 of 7: Chorismate synthase, gene aroC (BPEN_516), UniProt Q492G9, EC 4.2.3.5
  5-O-(1-carboxyvinyl)-3-phosphoshikimate = chorismate + phosphate [RHEA:21020]
  Cofactors: FMNH2
  Function: Catalyzes the anti-1,4-elimination of the C-3 phosphate and the C-6 proR hydrogen from 5-enolpyruvylshikimate-3-phosphate (EPSP) to yield chorismate, which is the branch point compound that serves as the starting substrate for the three terminal pathways of aromatic amino acid biosynthesis. This reaction introduces a second double bond into the aromatic ring system.
  Evidence for the pathway: by sequence model

Pathway: chorismate biosynthesis (metabolic intermediate biosynthesis) in Blochmanniella pennsylvanica (strain BPEN).
